7alpha,12alpha-Dihydroxy-5beta-cholestan-3-one (cpd03236) in ModelSEED biochemistry

formula C27H46O3, charge 0, mass 418.0; SMILES CC(C)CCC[C@@H](C)[C@H]1CC[C@H]2[C@@H]3[C@H](O)C[C@@H]4CC(=O)CC[C@]4(C)[C@H]3C[C@H](O)[C@]12C; InChIKey HHVQPBXBALLUDF-QORHGLQKSA-N

Synonyms: 5beta-Cholesten-7alpha,12alpha-diol-3-one; 5beta-cholestan-7alpha,12alpha-diol-3-one; 5beta-cholestane-7alpha,12alpha-diol-3-one

KEGG C05453; MetaCyc CPD-10503; ChEBI 2288; BiGG xoldioloneh

Formed in:
- NAD + 3alpha,7alpha,12alpha-Trihydroxycoprostane <=> NADH + H+ + 7alpha,12alpha-Dihydroxy-5beta-cholestan-3-one (rxn03295, EC 1.1.1.213, 1.1.1.50)
- NADP + 3alpha,7alpha,12alpha-Trihydroxycoprostane <=> NADPH + H+ + 7alpha,12alpha-Dihydroxy-5beta-cholestan-3-one (rxn03296, EC 1.1.1.213, 1.1.1.50)
Consumed in:
- NADP + 7alpha,12alpha-Dihydroxy-5beta-cholestan-3-one <=> NADPH + H+ + 7alpha,12alpha-Dihydroxycholest-4-en-3-one (rxn03294, EC 1.3.1.3, 1.3.99.6)
- NADP + 7alpha,12alpha-Dihydroxy-5beta-cholestan-3-one <=> NADPH + H+ + 4-Cholesten-7alpha,12alpha-diol-3-one (rxn14092)
- H+ + 7alpha,12alpha-Dihydroxy-5beta-cholestan-3-one + NADH-P-OR-NOP <=> 3alpha,7alpha,12alpha-Trihydroxycoprostane + NAD-P-OR-NOP (rxn25841, EC 1.1.1.213)